Causal activity model. Organism: Saccharomyces cerevisiae S288C.

1. activity of CPX-1664 [direct assay: PMID 9237683]
   part of: transcription ternary complex disassembly [PMID 9237683]

Gene products: CPX-1664

Model: enabled by CPX-1664 Scer